Buclizine H1-Antihistamine Action (SMP0058964, PW059899)

Organism: Homo sapiens
Category: Metabolite Pathway / Drug Action

Summary
Buclizine is a first-generation piperazine H1-antihistamine. H1-antihistamines interfere with the agonist action of histamine at the H1 receptor and are administered to attenuate inflammatory process in order to treat conditions such as allergic rhinitis, allergic conjunctivitis, and urticaria. Reducing the activity of the NF-κB immune response transcription factor through the phospholipase C and the phosphatidylinositol (PIP2) signalling pathways also decreases antigen presentation and the expression of pro-inflammatory cytokines, cell adhesion molecules, and chemotactic factors. Furthermore, lowering calcium ion concentration leads to increased mast cell stability which reduces further histamine release. First-generation antihistamines readily cross the blood-brain barrier and cause sedation and other adverse central nervous system (CNS) effects (e.g. nervousness and insomnia). Second-generation antihistamines are more selective for H1-receptors of the peripheral nervous system (PNS) and do not cross the blood-brain barrier. Consequently, these newer drugs elicit fewer adverse drug reactions.

Steps
1. Transport: Calcium [Endoplasmic Reticulum] => Calcium [Cytoplasm]; transporter: Inositol 1,4,5-trisphosphate receptor type 1 (ITPR1)
2. Histamine H1 receptor (Homo sapiens)_Gαq (Homo sapiens)_Guanosine diphosphate_Gβγ (Homo sapiens) (HRH1, GNAQ, GNB1, GNG2) => Histamine_Histamine H1 receptor (Homo sapiens) (HRH1) + Guanosine triphosphate_Gαq (Homo sapiens) (GNAQ) + Gβγ (GNB1, GNG2); in Cell Membrane
3. Water + phosphatidylinositol 4,5-bisphosphate => 1,2-diacyl-sn-glycerol + Inositol 1,4,5-trisphosphate; catalyst: 1-phosphatidylinositol 4,5-bisphosphate phosphodiesterase beta-1 (PLCB1); in Cell Membrane

Regulation
[Guanosine triphosphate:Gαq] activates (+) Phospholipase C, beta 1
Histamine activates (+) [Histamine H1 receptor:Gαq:Guanosine diphosphate:Gβγ]
1,2-Diacyl-sn-glycerol activates (+) protein kinase C beta
Inositol 1,4,5-trisphosphate activates (+) Inositol 1,4,5-trisphosphate receptor type 1 (ITPR1)
protein kinase C beta activates (+) Nuclear factor NF-kappa-B p105 subunit (NFKB1)
Calcium activates (+) protein kinase C beta
Buclizine inhibits (-) [Histamine:Histamine H1 receptor]

Linked pathways
Mast Cells Release Histamine via Histamine

Proteins
Gβ (GNB1, P62873); Protein kinase C beta type (PRKCB, P05771); Inositol 1,4,5-trisphosphate receptor type 1 (ITPR1, Q14643); Guanine nucleotide-binding protein G(q) subunit alpha (GNAQ, P50148); 1-phosphatidylinositol 4,5-bisphosphate phosphodiesterase beta-1 (PLCB1, Q9NQ66); Gγ (GNG2, P59768); Nuclear factor NF-kappa-B p105 subunit (NFKB1, P19838); Histamine H1 receptor (HRH1, P35367)

Metabolites
1,2-diacyl-sn-glycerol; Buclizine; Calcium; Guanosine diphosphate; Guanosine triphosphate; Histamine; Inositol 1,4,5-trisphosphate; Water; phosphatidylinositol 4,5-bisphosphate

References
PMID 22035879, PMID 7913608, PMID 2174351, PMID 11118617, PMID 10760467, PMID 9628581, PMID 27108799, PMID 3095147, PMID 16710414, PMID 10833460, PMID 17974005